Methoprene
Moina macrocopa, Comparative Toxicogenomics Database, MeSH D008726

Methoprene results in decreased expression of mRNA:
- 128UP, 14-3-3ZETA, AASS, ABAT, ABCB10, ACADL, ACO-2, ACO2, ACSL1, AFG3L2, AGXT2, ALDH4A1, ALDH7A1, ALPHATUB84B, ARALAR1, ARP2, ASAH1, ASS1, ATPALPHA, ATPSYND, AUH, BETA-SPEC, BLW, BTF3, CDK17, COL11A1, COL1A2, CONT, COX10, CPA1, CRYZ, CSTF1, CTH, CTSL1, CYP4C3, CYT-C-P, DDX47, DDX54, DLAT, DNC, DOA, ECE1, EDF1, EEF1ALPHA1, EIF6, ELOVL6, ENDOA, ERCC4, ERLIN1, FBP1, FDXR, FGGY, FH, GALPHAQ, GAS2L1, GDAP2, GDH, GLS, GLYS, GOL, GPDH1, GSTD1, GTF2F1, GYC32E, HADH, HADHB, HEL25E, HERC2, IDH2, IDH3B, IDH3G, INR, ISYNA1.S, KHC, KSR2, LAP3, LIG1, LTA4H, MAB-21, MAP2K1, MAP4K3, MAPRE3, METTL6, MLP84B, MP20, MRPL13, MRPL16, MRPL39, MTR, NACALPHA, NCA, NCK2, NDUFS6, NDUFS8, NDUFV2, NEP-11, NIP7, NNT, OXCT1, PAPSS2, PC, PDK, PEPCK, PEX5, PGK-1, PGRMC2, PHB1, POLR2C, POLR2H, PPP1CA, PPP4C, PRKD3, PRMT8, PRPF19, PRPF38B, PRSS56, PURA, RACK1, RAP1B, RASGEF1BA, RAT1, RBCK1, RBM22, RCC1, RDX, RHBG, RHEB, RNF44, RPF2, RPL11, RPL12, RPL17, RPL24, RPL32, RPL35, RPS10, RPS12, RPS16, RPS19, RPS2, RPS27A, RPS8, RPSA, RRM2, SB, SF3A1, SFXN1, SLC25A32, SLC39A10, SLC7A6 (PMID 31927065)
- SLGA, SNO, SNR-4, SQH, SRM, SRPK3, STOML2, SUGCT, SURF1, SYT1, TDC-1, TDH, TGS1, TK2, TM1, TNT, TPNC41C, TPNC47D, TRIM37, TRIP13, TRP, TYMP, UBA1, UBE4B, UCKL1, UCP2, ULK2, VDAC2, WARS1, WARS2, WIPI2, ZASP52 (PMID 31927065)

Methoprene results in increased expression of mRNA:
- 14-3-3EPSILON, ABCA5, ABCC1, ACTR1A, AKT1, ALARS, ALDH5A1, ALG11, AMY2A, AMY2B, ANXA13, ANXA8L1, ANXB11, AP2S1, ARF4, B52, BICC1.S, BMA-SLX-1, BMPR1B, CACNA1I, CALPA, CDKAL1, CDS, CHMP2B, CMIP, CMPK1, COPS3, CRY1, CTSB, CTSC, CWC15, DDC, DDI2, DNAJA2, DOHH, DPEP1, DPYS, DUS4L, DUT, EIF2ALPHA, EIF2S2, ELOB, ENDOG, ENO, ERO1B, FAH, FAM49B, FAXDC2, FBP2, FKBP2, G, GABARAP, GALE, GATA, GDI1, GLUPRORS, GLUT1, HAAO, HDAC5, HDHD2, HEX-T2, HEY, HID1, HNF4B, HPRT1, HR3, HR4, HSD17B12, HSDL2, INE, KPNA2, LAP, LIN7B, MARCHF6, MCEE, MESH, MHC, MOB2, MOE, MPDU1, MTHFR, NAS-13, NAS-15, NAT10, NDUFS2, NINAB, NPL4, NSA2, NURF-38, OSBPL11, PABP2, PAFAH1B2, PANK4, PGANT5, PGM3, PLS1, PMM2, POLR1C, PP2B-14D, PPFIA2, PPP2CA, PRP4K, PSAT1, PSMA1, PSPH, PTBP3, PTGR1, PTP10D, PUDP, RAB21, RAB2A, RABGGTB, RANBP2, RPL35A, RPL4, RPN11, RPN7, RPS26, RPS4, RPT2, SAM-S, SCRIB, SEC11C, SEC13, SKIC8, SLC25A11, SLC25A27, SLC35C1, SLC6A1, SMARCC2, SNAP25, SND1, SPIN, SPLY, SRC64B, STT3A, TAT, TBPL1, TEN-M, TFIIB, TRIB1, TSHR, TUBB4B.L, TWS, TXNL1, TYRRS-M, TYW1, UBE2C, UFD1, VVL (PMID 31927065)
- WUPA, ZDHHC2, ZMAT2 (PMID 31927065)

Methoprene affects the expression of mRNA:
- ACE, ACSS3, ALAS1, ATP2B3, ATPSYNBETA, ATPSYNO, BRSK2, CK, CSK, EIF4A2, FHL2, GID4, L3MBTL3, MDH1, MKLN1, MKNK1, MTA1, NAA10, NOS1AP, OAT, PARD6G, PFK, PHGDH, PLK1, RBM39, RDGA, SF3A3, SLC7A9, TFDP1, TMED3, TRIM71, UBC2, UBE2N, URO, VPS28 (PMID 31927065)

Effects on cell and tissue processes:
- Methoprene affects growth, in Body Regions (PMID 31927065)
- Methoprene results in decreased reproduction (PMID 31927065)
